Koduru2022 - Lactococcus lactis subsp. cremoris NZ9000 (BioModels MODEL2210190009): Transport reactions (part 1 of 2)
Organism: Lactococcus cremoris subsp. cremoris NZ9000
144 reactions and 105 genes.

1. 2 hydroxy 3 methylbutanoate transport (2H3MBt)
   2 hydroxy 3 methyl butanoate [cytoplasm] + H [cytoplasm] => 2 hydroxy 3 methyl butanoate [extracellular] + H [extracellular]

2. 2 hydroxy 3 methylpentanoate transport (2H3MPt)
   2 hydroxy 3 methyl pentanoate [cytoplasm] + H [cytoplasm] => 2 hydroxy 3 methyl pentanoate [extracellular] + H [extracellular]

3. L 2 hydroxycaproate transport (2HXICT6)
   L 2 hydroxyisocaproate [cytoplasm] + H [cytoplasm] => L 2 hydroxyisocaproate [extracellular] + H [extracellular]

4. 2 methylbutanal transport (2MBALtr)
   2_Methylbutanal [cytoplasm] <=> 2_Methylbutanal [extracellular]

5. 2 methylbutanoic acid transport H symport (2MBAt6)
   2 methyl butanoic acid [cytoplasm] + H [cytoplasm] <=> 2 methyl butanoic acid [extracellular] + H [extracellular]

6. 2 methylpropanoic acid transport H symport (2MPAt6)
   2 methylpropanoic acid [cytoplasm] + H [cytoplasm] <=> 2 methylpropanoic acid [extracellular] + H [extracellular]

7. 3 methylbutanal transport (3MBALt)
   3_methylbutanal [cytoplasm] <=> 3_methylbutanal [extracellular]

8. 3 methylbutanoic acid transport H symport (3MBAt6)
   3 methylbutanoic acid [cytoplasm] + H [cytoplasm] <=> 3 methylbutanoic acid [extracellular] + H [extracellular]

9. acetaldehyde reversible transport (ACALDt)
   Acetaldehyde [extracellular] <=> Acetaldehyde [cytoplasm]

10. N acetylgalactosamine PTS (ACGALpts), EC 2.7.1.69
   N Acetyl D galactosamine [extracellular] + Phosphoenolpyruvate [cytoplasm] => N acetylgalactosamine 6 phosphate [cytoplasm] + Pyruvate [cytoplasm]
   Genes: COBRAProtein14 [LLNZ_RS00670] and COBRAProtein15 [LLNZ_RS00675]

11. pyruvate reversible transport via proton symport (PYRt2)
   H [extracellular] + Pyruvate [extracellular] <=> H [cytoplasm] + Pyruvate [cytoplasm]

12. arbutin transport via PEP Pyr PTS (ARBTpts), EC 2.7.1.69
   Arbutin [extracellular] + Phosphoenolpyruvate [cytoplasm] <=> Arbutin 6-phosphate [cytoplasm] + Pyruvate [cytoplasm]
   Genes: COBRAProtein15 [LLNZ_RS00675]

13. D glucosamine transport via PEP Pyr PTS (GAMpts), EC 2.7.1.69
   D-Glucosamine [extracellular] + Phosphoenolpyruvate [cytoplasm] <=> D Glucosamine 6 phosphate [cytoplasm] + Pyruvate [cytoplasm]
   Genes: COBRAProtein15 [LLNZ_RS00675]

14. N Acetyl D glucosamine transport via PEPPyr PTS (ACGAMpts), EC 2.7.1.69
   N Acetyl D glucosamine [extracellular] + Phosphoenolpyruvate [cytoplasm] => N Acetyl D glucosamine 6 phosphate [cytoplasm] + Pyruvate [cytoplasm]
   Genes: (COBRAProtein14 [LLNZ_RS00670] and COBRAProtein15 [LLNZ_RS00675]) or (COBRAProtein14 [LLNZ_RS00670] and COBRAProtein15 [LLNZ_RS00675])

15. N acetyl D mannosamine transport via PTS (ACMANApts)
   N Acetyl D mannosamine [extracellular] + Phosphoenolpyruvate [cytoplasm] => N Acetyl D mannosamine 6 phosphate [cytoplasm] + Pyruvate [cytoplasm]

16. R acetoin diffusion (ACTNdiff)
   (R)-Acetoin [extracellular] <=> (R)-Acetoin [cytoplasm]

17. acetate transport inout via proton symport (ACt6)
   Acetate [extracellular] + H [extracellular] <=> Acetate [cytoplasm] + H [cytoplasm]

18. adenine transport via proton symport reversible (ADEt2)
   Adenine [extracellular] + H [extracellular] <=> Adenine [cytoplasm] + H [cytoplasm]

19. 2 Aminoethyl phosphonate AEP transport via ABC system (AEPabc)
   2 Aminoethyl phosphonate [extracellular] + ATP [cytoplasm] + H2O [cytoplasm] => 2 Aminoethyl phosphonate [cytoplasm] + ADP [cytoplasm] + H [cytoplasm] + Phosphate [cytoplasm]
   Genes: (COBRAProtein50 [LLNZ_RS01620] and COBRAProtein49 [LLNZ_RS01615] and COBRAProtein52 [LLNZ_RS01630]) or (COBRAProtein50 [LLNZ_RS01620] and COBRAProtein49 [LLNZ_RS01615] and COBRAProtein51 [LLNZ_RS01625])

20. 2 oxoglutarate transport inout via proton symport (AKGt6)
   2_Oxoglutarate [extracellular] + H [extracellular] <=> 2_Oxoglutarate [cytoplasm] + H [cytoplasm]

21. D alanine transport inout via proton symport (ALA_Dt6)
   D-Alanine [extracellular] + H [extracellular] <=> D-Alanine [cytoplasm] + H [cytoplasm]
   Genes: COBRAProtein69 [LLNZ_RS01935] or COBRAProtein70 [LLNZ_RS01940]

22. L alanine transport inout via proton symport (ALA_Lt6)
   L_Alanine [extracellular] + H [extracellular] <=> L_Alanine [cytoplasm] + H [cytoplasm]
   Genes: COBRAProtein69 [LLNZ_RS01935] or COBRAProtein70 [LLNZ_RS01940]

23. Arginineornithine antiporter (ARGORNt3)
   L_Arginine [extracellular] + L_Ornithine [cytoplasm] <=> L_Arginine [cytoplasm] + L_Ornithine [extracellular]
   Genes: COBRAProtein82 [LLNZ_RS11550] or COBRAProtein83 [LLNZ_RS11570]

24. L arginine transport via ABC system (ARGabc), EC 3.6.3.21
   L_Arginine [extracellular] + ATP [cytoplasm] + H2O [cytoplasm] => ADP [cytoplasm] + L_Arginine [cytoplasm] + H [cytoplasm] + Phosphate [cytoplasm]
   Genes: COBRAProtein89 [LLNZ_RS09900] and COBRAProtein88 [LLNZ_RS09895] and COBRAProtein87 [LLNZ_RS02815]

25. L arginine transport in via proton symport (ARGt2)
   L_Arginine [extracellular] + H [extracellular] => L_Arginine [cytoplasm] + H [cytoplasm]

26. L asparagine transport in via proton symport (ASNt2)
   L_Asparagine [extracellular] + H [extracellular] => L_Asparagine [cytoplasm] + H [cytoplasm]

27. L aspartate transport in via proton symport (ASPt2)
   L_Aspartate [extracellular] + H [extracellular] => L_Aspartate [cytoplasm] + H [cytoplasm]

28. R R butanediol transport inout via diffusion reversible (BTDt1-RR)
   (R,R)-2,3-Butanediol [cytoplasm] <=> (R,R)-2,3-Butanediol [extracellular]

29. benzaldehyde transport (BZALt)
   Benzaldehyde [cytoplasm] <=> Benzaldehyde [extracellular]

30. cellobiose transport via PEPPyr PTS (CELBpts), EC 2.7.1.69
   cellobiose [extracellular] + Phosphoenolpyruvate [cytoplasm] => 6 Phospho beta D glucosyl 1 4 D glucose [cytoplasm] + Pyruvate [cytoplasm]
   Genes: (COBRAProtein128 [LLNZ_RS02235] and COBRAProtein129 [LLNZ_RS02240] and COBRAProtein130 [LLNZ_RS02250] and COBRAProtein14 [LLNZ_RS00670] and COBRAProtein15 [LLNZ_RS00675] and COBRAProtein127 [LLNZ_RS00990]) or (COBRAProtein14 [LLNZ_RS00670] and COBRAProtein15 [LLNZ_RS00675])

31. methanethiol diffusion (CH4St)
   Methanethiol [cytoplasm] <=> Methanethiol [extracellular]

32. choline transport via ABC system (CHLabc)
   ATP [cytoplasm] + Choline [extracellular] + H2O [cytoplasm] => ADP [cytoplasm] + Choline [cytoplasm] + H [cytoplasm] + Phosphate [cytoplasm]
   Genes: COBRAProtein134 [LLNZ_RS08535] and COBRAProtein135 [LLNZ_RS08540]

33. CO2 transport out via diffusion (CO2tr)
   CO2 [extracellular] <=> CO2 [cytoplasm]

34. L cysteine transport in via proton symport (CYSt2), EC 2.5.1.54
   L_Cysteine [extracellular] + H [extracellular] => L_Cysteine [cytoplasm] + H [cytoplasm]

35. Dihydroxyacetone transport via facilitated diffusion (DHAt)
   Dihydroxyacetone [extracellular] <=> Dihydroxyacetone [cytoplasm]

36. diacetyl diffusion (DIACTt)
   Diacetyl [cytoplasm] <=> Diacetyl [extracellular]

37. deoxyribose transport in via proton symporter (DRIBt2)
   Deoxyribose [extracellular] + H [extracellular] => Deoxyribose [cytoplasm] + H [cytoplasm]

38. ethanol transport inout via diffusion (ETOHt1)
   Ethanol [extracellular] <=> Ethanol [cytoplasm]

39. ferrichrome transport via ABC system (FCCabc)
   ATP [cytoplasm] + Fe3 [extracellular] + H2O [cytoplasm] => ADP [cytoplasm] + Fe3 [cytoplasm] + H [cytoplasm] + Phosphate [cytoplasm]
   Genes: COBRAProtein217 [LLNZ_RS01795] and COBRAProtein218 [LLNZ_RS01800] and COBRAProtein219 [LLNZ_RS01805] and COBRAProtein220 [LLNZ_RS01810]

40. iron II transport via ABC system (FE2abc)
   ATP [cytoplasm] + Fe2 [extracellular] + H2O [cytoplasm] => ADP [cytoplasm] + Fe2 [cytoplasm] + H [cytoplasm] + Phosphate [cytoplasm]
   Genes: COBRAProtein221 [LLNZ_RS01055] or COBRAProtein222 [LLNZ_RS01060]

41. folate transport via proton simport (FOLt)
   Folate [extracellular] + H [extracellular] <=> Folate [cytoplasm] + H [cytoplasm]
   Genes: COBRAProtein227 [LLNZ_RS07795]

42. formate export via passive diffusion (FORt2)
   Formate [cytoplasm] => Formate [extracellular]
   Genes: COBRAProtein227 [LLNZ_RS07795]

43. D fructose transport via PEPPyr PTS (FRUpts), EC 2.7.1.69
   D_Fructose [extracellular] + Phosphoenolpyruvate [cytoplasm] => D Fructose 1 phosphate [cytoplasm] + Pyruvate [cytoplasm]
   Genes: (COBRAProtein233 [LLNZ_RS07900] and COBRAProtein14 [LLNZ_RS00670] and COBRAProtein15 [LLNZ_RS00675]) or ((COBRAProtein231 [LLNZ_RS03775] or COBRAProtein232 [LLNZ_RS03780] or COBRAProtein230 [LLNZ_RS03770]) and COBRAProtein14 [LLNZ_RS00670] and COBRAProtein15 [LLNZ_RS00675])

44. Galactitol transport via PEPPyr PTS (GALTpts), EC 2.7.1.69
   Galactitol [extracellular] + Phosphoenolpyruvate [cytoplasm] => Galactitol 1 phosphate [cytoplasm] + Pyruvate [cytoplasm]
   Genes: COBRAProtein14 [LLNZ_RS00670] and COBRAProtein15 [LLNZ_RS00675]

45. D galactose transport in via proton symport (GALt2)
   D_Galactose [extracellular] + H [extracellular] => D_Galactose [cytoplasm] + H [cytoplasm]
   Genes: COBRAProtein251 [LLNZ_RS11205]

46. Glycoaldehydye reversible transport (GCALDt)
   Glycolaldehyde [extracellular] <=> Glycolaldehyde [cytoplasm]

47. D gluconate transport via proton symport reversible (GLCNt2)
   D_Gluconate [extracellular] + H [extracellular] <=> D-Gluconate [cytoplasm] + H [cytoplasm]
   Genes: COBRAProtein261 [LLNZ_RS12380]

48. D glucose transport via PEPPyr PTS (GLCpts), EC 2.7.1.69
   D-Glucose [extracellular] + Phosphoenolpyruvate [cytoplasm] => D Glucose 6 phosphate [cytoplasm] + Pyruvate [cytoplasm]
   Genes: (COBRAProtein231 [LLNZ_RS03775] or COBRAProtein232 [LLNZ_RS03780] or COBRAProtein230 [LLNZ_RS03770]) and COBRAProtein14 [LLNZ_RS00670] and COBRAProtein15 [LLNZ_RS00675]

49. L glutamine transport via ABC system (GLNabc), EC 3.6.3.21
   ATP [cytoplasm] + L_Glutamine [extracellular] + H2O [cytoplasm] => ADP [cytoplasm] + L_Glutamine [cytoplasm] + H [cytoplasm] + Phosphate [cytoplasm]
   Genes: COBRAProtein270 [LLNZ_RS09695] and COBRAProtein271 [LLNZ_RS09700]

50. L glutamate transport via ABC system (GLUabc), EC 3.6.3.21
   ATP [cytoplasm] + L_Glutamate [extracellular] + H2O [cytoplasm] => ADP [cytoplasm] + L_Glutamate [cytoplasm] + H [cytoplasm] + Phosphate [cytoplasm]
   Genes: COBRAProtein89 [LLNZ_RS09900] and COBRAProtein88 [LLNZ_RS09895]

51. 4 aminobutyrateglutamate antiport (GLUABUTt7)
   4_Aminobutanoate [cytoplasm] + L_Glutamate [extracellular] <=> 4_Aminobutanoate [extracellular] + L_Glutamate [cytoplasm]
   Genes: COBRAProtein273 [LLNZ_RS05970]

52. 4 aminobutyrate transport inout via proton symport (GABAt6)
   4_Aminobutanoate [extracellular] + H [extracellular] <=> 4_Aminobutanoate [cytoplasm] + H [cytoplasm]
   Genes: COBRAProtein245 [LLMG_RS01925]

53. glycine betaine transport via ABC system (GLYBabc)
   ATP [cytoplasm] + Glycine_betaine [extracellular] + H2O [cytoplasm] => ADP [cytoplasm] + Glycine_betaine [cytoplasm] + H [cytoplasm] + Phosphate [cytoplasm]
   Genes: (COBRAProtein134 [LLNZ_RS08535] and COBRAProtein135 [LLNZ_RS08540]) or (COBRAProtein280 [LLNZ_RS05340] and COBRAProtein281 [LLNZ_RS05345])

54. Glycerol 3 phosphate phosphate antiporter (GLYC3Pt6)
   sn Glycerol 3 phosphate [extracellular] + Phosphate [cytoplasm] => sn Glycerol 3 phosphate [cytoplasm] + Phosphate [extracellular]
   Genes: COBRAProtein282 [LLNZ_RS02760]

55. glycerol transport via uniport facilitated diffusion (GLYCt1)
   Glycerol [extracellular] => Glycerol [cytoplasm]
   Genes: COBRAProtein284 [LLNZ_RS05585] or COBRAProtein283 [LLNZ_RS04465] or COBRAProtein285 [LLNZ_RS11650]

56. glycine transport inout via proton symport (GLYt6)
   Glycine [extracellular] + H [extracellular] <=> Glycine [cytoplasm] + H [cytoplasm]
   Genes: COBRAProtein69 [LLNZ_RS01935] or COBRAProtein70 [LLNZ_RS01940]

57. guanine transport in via proton symport (GUAt2)
   Guanine [extracellular] + H [extracellular] => Guanine [cytoplasm] + H [cytoplasm]
   Genes: COBRAProtein302 [LLNZ_RS09555]

58. H2O transport via diffusion (H2Ot5)
   H2O [extracellular] <=> H2O [cytoplasm]

59. h2s transport via diffusion (h2st)
   Hydrogen_sulfide [cytoplasm] <=> Hydrogen_sulfide [extracellular]

60. L histidine transport in via proton symport (HISt6)
   H [extracellular] + L_Histidine [extracellular] => H [cytoplasm] + L_Histidine [cytoplasm]

61. hypoxanthine transport in via proton symport (HXANt2)
   H [extracellular] + Hypoxanthine [extracellular] => H [cytoplasm] + Hypoxanthine [cytoplasm]
   Genes: COBRAProtein302 [LLNZ_RS09555]

62. L isoeucine transport inout via proton symport (ILEt6)
   H [extracellular] + L_Isoleucine [extracellular] <=> H [cytoplasm] + L_Isoleucine [cytoplasm]
   Genes: COBRAProtein333 [LLNZ_RS03400] or COBRAProtein334 [LLNZ_RS04520]

63. inosine transport in via proton symport reversible (INSt2r)
   H [extracellular] + Inosine [extracellular] <=> H [cytoplasm] + Inosine [cytoplasm]

64. lactose transport inout via proton symport (LCTSt6)
   H [extracellular] + Lactose [extracellular] <=> H [cytoplasm] + Lactose [cytoplasm]

65. L leucine transport inout via proton symport (LEUt6)
   H [extracellular] + L_Leucine [extracellular] <=> H [cytoplasm] + L_Leucine [cytoplasm]
   Genes: COBRAProtein333 [LLNZ_RS03400] or COBRAProtein334 [LLNZ_RS04520]

66. L lysine transport inout via proton symport (LYSt6)
   H [extracellular] + L_Lysine [extracellular] <=> H [cytoplasm] + L_Lysine [cytoplasm]
   Genes: COBRAProtein350 [LLNZ_RS12430] or COBRAProtein349 [LLNZ_RS01990]

67. L lactate reversible transport via proton symport (L-LACt2)
   H [extracellular] + L_Lactate [extracellular] <=> H [cytoplasm] + L_Lactate [cytoplasm]

68. maltose transport via ABC system (MALTabc), EC 3.6.3.19
   ATP [cytoplasm] + H2O [cytoplasm] + Maltose [extracellular] => ADP [cytoplasm] + H [cytoplasm] + Maltose [cytoplasm] + Phosphate [cytoplasm]
   Genes: COBRAProtein358 [LLNZ_RS03825] and COBRAProtein359 [LLNZ_RS03830] and COBRAProtein360 [LLNZ_RS03835]

69. L malate transport in via proton symport (MALt6)
   H [extracellular] + L_Malate [extracellular] => H [cytoplasm] + L_Malate [cytoplasm]

70. D mannose transport via PEPPyr PTS (MANpts), EC 2.7.1.69
   D_Mannose [extracellular] + Phosphoenolpyruvate [cytoplasm] => D Mannose 6 phosphate [cytoplasm] + Pyruvate [cytoplasm]
   Genes: (COBRAProtein231 [LLNZ_RS03775] or COBRAProtein232 [LLNZ_RS03780] or COBRAProtein230 [LLNZ_RS03770]) and COBRAProtein14 [LLNZ_RS00670] and COBRAProtein15 [LLNZ_RS00675]

71. D methionine transport via ABC system (METDabc)
   ATP [cytoplasm] + H2O [cytoplasm] + D_Methionine [extracellular] => ADP [cytoplasm] + H [cytoplasm] + D-Methionine [cytoplasm] + Phosphate [cytoplasm]
   Genes: (COBRAProtein371 [LLNZ_RS01770] and COBRAProtein370 [LLNZ_RS01765] and COBRAProtein368 [LLNZ_RS01750]) or (COBRAProtein371 [LLNZ_RS01770] and COBRAProtein370 [LLNZ_RS01765] and COBRAProtein366 [LLNZ_RS01740]) or (COBRAProtein371 [LLNZ_RS01770] and COBRAProtein370 [LLNZ_RS01765] and COBRAProtein367 [LLNZ_RS01745]) or (COBRAProtein371 [LLNZ_RS01770] and COBRAProtein370 [LLNZ_RS01765] and COBRAProtein369 [LLNZ_RS01760])

72. L methionine transport via ABC system (METabc)
   ATP [cytoplasm] + H2O [cytoplasm] + L_Methionine [extracellular] => ADP [cytoplasm] + H [cytoplasm] + L_Methionine [cytoplasm] + Phosphate [cytoplasm]
   Genes: (COBRAProtein371 [LLNZ_RS01770] and COBRAProtein370 [LLNZ_RS01765] and COBRAProtein368 [LLNZ_RS01750]) or (COBRAProtein371 [LLNZ_RS01770] and COBRAProtein370 [LLNZ_RS01765] and COBRAProtein367 [LLNZ_RS01745]) or (COBRAProtein371 [LLNZ_RS01770] and COBRAProtein370 [LLNZ_RS01765] and COBRAProtein366 [LLNZ_RS01740]) or (COBRAProtein371 [LLNZ_RS01770] and COBRAProtein370 [LLNZ_RS01765] and COBRAProtein369 [LLNZ_RS01760])